A compound

Properties:
* Formula: C16H13O7. Cl
* Exact mass: 352.0350
* Mol weight: 352.72

Classification:
* Lipids > PK  Polyketides > PK12 Flavonoids > PK1201 Anthocyanidins
* Dietary phytochemicals [br08012.html] > Flavonoids

Name of this compound: Petunidin
KEGG compound C08727
Also called: Petunidin chloride

Cross-references:
* CAS: 1429-30-7
* PubChem: 10920
* LIPIDMAPS: LMPK12010005
* NIKKAJI: J300.686G
